Phoslactomycin biosynthetic gene cluster (DoBISCUIT) (part 2 of 2)

Organism: Streptomyces sp. HK803; strain HK803

- plm1 (Phosl_00180, AY354515 41551-48867, +): polyketide synthase. 1.1 PKS
  note: polyketide synthase type I
  modules and substrates: 0; 1 malonyl-CoA
  domain order (lower case is inactive): AT - ACP - KS - AT - DH - KR - ACP
  PMID 12819191: Enhancement and selective production of phoslactomycin B, a protein phosphatase IIa inhibitor, through identification and engineering of the corresponding biosynthetic gene cluster. (J Biol Chem. , 2003) PMID 17256943: Modular polyketide synthases and cis double bond formation: establishment of activated cis-3-cyclohexylpropenoic acid as the diketide intermediate in phoslactomycin biosynthesis. (J Am Chem Soc. , 2007) PMID 23790488: Structural and stereochemical analysis of a modular polyketide synthase ketoreductase domain required for the generation of a cis-alkene. (Chem Biol. , 2013) Curator's comment: [PMID: 12819191](2003) Phoslactomycins生合成gene clusterのクローニング、配列解析報告。 plm1はPKSのLoading Module(AT-ACP)とModule 1(KS-AT-DH-KR-ACP)をコードする。 Plm1は、たぶんCHC-CoAのloadを担う開始domainと、最初の伸長domainを含む。 CHC = cyclohexanecarboxylic acid --- [PMID:17256943](2007) module 1はC14-C15 cis型二重結合の確立を担うことを、合成基質を用いたPLM B産生によって確認している。 --- [PMID:23790488](2013) Plm1のKR domain(PlmKR1)が、 3-ketocyclohexylpropionyl-SNAC → L-3-hydroxycyclohexylpropionyl-SNAC への変換を担うA-type KRsであることを、生化学、構造、配列で確認している。
- plm2-3 (Phosl_00190, AY354515 48973-59061, +): polyketide synthase. 1.1 PKS
  note: polyketide synthase type I
  modules and substrates: 2 malonyl-CoA; 3 malonyl-CoA
  domain order (lower case is inactive): KS - AT - DH - KR - ACP - KS - AT - KR - ACP
  PMID 12819191: Enhancement and selective production of phoslactomycin B, a protein phosphatase IIa inhibitor, through identification and engineering of the corresponding biosynthetic gene cluster. (J Biol Chem. , 2003) PMID 17256943: Modular polyketide synthases and cis double bond formation: establishment of activated cis-3-cyclohexylpropenoic acid as the diketide intermediate in phoslactomycin biosynthesis. (J Am Chem Soc. , 2007) Curator's comment: [PMID: 12819191](2003) Phoslactomycins生合成gene clusterのクローニング、配列解析報告。 plm2-3はPKSのModule 2(KS-AT-DH-KR-ACP)とModule 3(KS-AT-KR-ACP)をコードする。 --- [PMID:17256943](2007) module 2は中間体を識別し、cis型によってprimeされる。
- plmJK (Phosl_00200, AY354515 59191-62202, +): putative 3-phosphoshikimate 1-carboxyvinyltransferase/putative carboxylic acid--CoA ligase. CHC; 2.2 modification addition of starter unit
  PMID 12819191: Enhancement and selective production of phoslactomycin B, a protein phosphatase IIa inhibitor, through identification and engineering of the corresponding biosynthetic gene cluster. (J Biol Chem. , 2003) Curator's comment: Phoslactomycins生合成gene clusterのクローニング、配列解析報告。 S. collinusで同定されているCHC-CoA生合成遺伝子セットの保存がplmJK, plmL, chcA, plmMに見られる。 CHC-CoAはPKS starter unit. CHC = cyclohexanecarboxylic acid Related Reference ACC P0A6D3 PmId PMID 1899181: 5-Enolpyruvylshikimate-3-phosphate synthase from Escherichia coli--the substrate analogue bromopyruvate inactivates the enzyme by modifying Cys-408 and Lys-411. (Arch Biochem Biophys. , 1991) Curator's comment: For N-term blast list外, 30%, 2e-39 E.coli_aroA 3-phosphoshikimate 1-carboxyvinyltransferase(EC 2.5.1.19) synonym: 5-enolpyruvylshikimate-3-phosphate synthase HAMAP MF_00210 template ACC O07454 PmId PMID 9177244: A cluster of bacterial genes for anaerobic benzene ring biodegradation. (Proc Natl Acad Sci U S A. , 1997) Curator's comment: For C-term 10th, 42%, 1e-101, C末部分hit Rhodopseudomonas palustris_aliA Cyclohex-1-ene-1-carboxylate CoA ligase(EC 6.2.1.-) synonym: Cyclohexanecarboxylate-CoA ligase 大腸菌にクローニングし、酵素活性を見ている。 ACC P38135 PmId PMID 12535077: A new Escherichia coli metabolic competency: growth on fatty acids by a novel anaerobic beta-oxidation pathway. (Mol Microbiol. , 2003) PMID 15213221: The Escherichia coli fadK (ydiD) gene encodes an anerobically regulated short chain acyl-CoA synthetase. (J Biol Chem. , 
- plmL (Phosl_00210, AY354515 62226-63392, +): putative acyl-CoA dehydrogenase. CHC; 2.2 modification addition of starter unit; EC 1.3.99.-
  PMID 12819191: Enhancement and selective production of phoslactomycin B, a protein phosphatase IIa inhibitor, through identification and engineering of the corresponding biosynthetic gene cluster. (J Biol Chem. , 2003) Curator's comment: Phoslactomycins生合成gene clusterのクローニング、配列解析報告。 S. collinusで同定されているCHC-CoA生合成遺伝子セットの保存がplmJK, plmL, chcA, plmMに見られる。 CHC-CoAはPKS starter unit. CHC = cyclohexanecarboxylic acid Related Reference ACC Q937T2 PmId PMID 11571189: Cloning and genetic characterization of dca genes required for beta-oxidation of straight-chain dicarboxylic acids in Acinetobacter sp. strain ADP1. (Appl Environ Microbiol. , 2001) Curator's comment: 471st, 33%, 1e-46 Acinetobacter sp._dcaA Acyl-CoA dehydrogenase beta酸化のstepに関連した3つの遺伝子のノックアウトは、Acinetobacter sp. strain ADP1染色体に導入された。mutantそれぞれはadipate(アジピン酸)で育つことができなかった。mutantsは付加的に飽和させられた直鎖ジカルボン酸を利用するための能力において影響されるので、新しく発見された10kbpDNAはdca(ジカルボン酸dicarboxylic acid)領域と名づけられた。 dcaA(acyl-CoA DH homolog) dcaE(enoyl-CoA hydratase homolog) dcaH(hydroxyacyl-CoA DH homolog)
- chcA (Phosl_00220, AY354515 63389-64231, +): putative 1-cyclohexenylcarbonyl-CoA reductase. CHC; 2.2 modification addition of starter unit
  PMID 12819191: Enhancement and selective production of phoslactomycin B, a protein phosphatase IIa inhibitor, through identification and engineering of the corresponding biosynthetic gene cluster. (J Biol Chem. , 2003) PMID 16609856: Genetic manipulation of the biosynthetic process leading to phoslactomycins, potent protein phosphatase 2A inhibitors. (J Ind Microbiol Biotechnol. , 2006) Curator's comment: [PMID: 12819191](2003) Phoslactomycins生合成gene clusterのクローニング、配列解析報告。 S. collinusで同定されているCHC-CoA生合成遺伝子セットの保存がplmJK, plmL, chcA, plmMに見られる。 CHC-CoAはPKS starter unit. CHC = cyclohexanecarboxylic acid --- [PMID: 16609856](2006) plmS2 deletion mutantであるNP2 mutantはphoslactomycin(PLM) Bのみを産生。 この株のchcAをapramycin resistance geneで置換したNP3 mutantはPLM B非産生、CHC補充で回復。 Related Reference ACC P95727 PmId PMID 1597409: Purification and characterization of a novel enoyl coenzyme A reductase from Streptomyces collinus. (J Bacteriol. , 1992) PMID 8955309: Cloning and characterization of the gene encoding 1-cyclohexenylcarbonyl coenzyme A reductase from Streptomyces collinus. (J Bacteriol. , 1996) PMID 10973220: Identification of a cyclohexylcarbonyl CoA biosynthetic gene cluster and application in the production of doramectin. (Nat Biotechnol. , 2000) Curator's comment: 2nd, 85%, 1e-135 Streptomyces collinus_chcA 1-cyclohexenylcarbonyl CoA reductase --- [PMID: 1597409](1992) 酵素を分離して活性測定。 --- [PMID: 8955309](1996) E.coliで異種性発現したS. collinus chcAを分離して活性測定。 vitroでcyclohexanecarboxylic acidの形成に関与する3つの
- plmM (Phosl_00230, AY354515 64251-66329, +): putative oxidoreductase. CHC; 2.2 modification addition of starter unit
  PMID 12819191: Enhancement and selective production of phoslactomycin B, a protein phosphatase IIa inhibitor, through identification and engineering of the corresponding biosynthetic gene cluster. (J Biol Chem. , 2003) Curator's comment: Phoslactomycins生合成gene clusterのクローニング、配列解析報告。 S. collinusで同定されているCHC-CoA生合成遺伝子セットの保存がplmJK, plmL, chcA, plmMに見られる。 CHC-CoAはPKS starter unit. CHC = cyclohexanecarboxylic acid --- S.collinusの論文[PMID: 10973220](2000)ではansMの全長配列を明らかにし、E.coli FabHを含む2,4-dienoyl CoA reductasesとの相同性から、CHC-CoA生合成経路の5番目の還元を割り当てている。 該当UniProt entryなし。 Related Reference ACC P42593 PmId PMID 9346310: Cloning and expression of the fadH gene and characterization of the gene product 2,4-dienoyl coenzyme A reductase from Escherichia coli. (Eur J Biochem. , 1997) Curator's comment: 218th, 39%, 1e-123 E.coli_fadH 2,4-dienoyl-CoA reductase [NADPH](EC 1.3.1.34) fadH gene (coding for an NADPH-dependent 2.4-dienoyl-CoA reductase)をクローニングしてシークエンス。発現させてNADPH-dependent 2.4-dienoyl-CoA reductase活性が向上したことを確認している。NADPHに対するKm=50 microM, 2-trans, 4-trans-decadienoyl-CoAに対するKm=2.3 microM。kcat=16 s(-1)。
- plmR1 (Phosl_00240, AY354515 69217-66398, -): putative LuxR family transcriptional regulator. 4.1 transcriptional regulator
  note: Regulatory
  PMID 12819191: Enhancement and selective production of phoslactomycin B, a protein phosphatase IIa inhibitor, through identification and engineering of the corresponding biosynthetic gene cluster. (J Biol Chem. , 2003) Curator's comment: Phoslactomycins生合成gene clusterのクローニング、配列解析報告。 fig2: regulatory geneはplmR1-5 本文に詳細記載なし。 Related Reference ACC Q9ZGI0 NITE Pikro_00180 PmId PMID 11344155: Characterization and analysis of the PikD regulatory factor in the pikromycin biosynthetic pathway of Streptomyces venezuelae. (J Bacteriol. , 2001) PMID 18245260: Enhanced heterologous production of desosaminyl macrolides and their hydroxylated derivatives by overexpression of the pikD regulatory gene in Streptomyces venezuelae. (Appl Environ Microbiol. , 2008) PMID 26608164: Interspecies Complementation of the LuxR Family Pathway-Specific Regulator Involved in Macrolide Biosynthesis. (J Microbiol Biotechnol. , 2016) Curator's comment: BLAST id31% Streptomyces venezuelae_pikD [Pikro_00180]transcriptional regulator -- [PMID: 11344155](2001) pikDは抗生物質産生に必須。pikD deletionによる抗生物質非産生は、plasmidによる相補で回復する。 PikDによって行使される調節のレベルを、pathway中間体の変換と、xylE reporter systemを使ったpromoter probingで見ている。 PikDが媒介する転写調節は、pikRII, pikAI, and desI の発現を調節するpromotersで起こるが、pikRI or pikCを調節するpromotersでは起こらない。 --- [PMID: 18245260](2008) S.venezuelae ATCC 15439のPKS genes deletion mutantにtylosin PKS genesを導入した株と、さらにpikDの追加コピーを入れた株での産物解析。 pikD追加があるとdesosaminyl tylactone産生が増えるので、PikDはdesosamine生合成gene clusterの発現をupregulateすると示唆される
- plmI (Phosl_00250, AY354515 70996-72189, +): putative phospho-2-dehydro-3-deoxyheptonate aldolase putative 3-deoxy-D-arabino-heptulosonate 7-phosphate synthase putative DAHP synthase. 2.2 modification addition of starter unit; EC 2.5.1.54
  note: DAHP synthase
  PMID 12819191: Enhancement and selective production of phoslactomycin B, a protein phosphatase IIa inhibitor, through identification and engineering of the corresponding biosynthetic gene cluster. (J Biol Chem. , 2003) Curator's comment: Phoslactomycins生合成gene clusterのクローニング、配列解析報告。 S. collinusのCHC-CoA生合成gene cluster由来のchcA geneをプローブとして解析。 CHC-CoA starter unitの形成を担う3-deoxy-D-arabino-heptulosonate-7-phosphate synthaseをコードするplmIは高く保存されている。 Related Reference ACC P80574 PmId PMID 8760910: Evidence for a novel class of microbial 3-deoxy-D-arabino-heptulosonate-7-phosphate synthase in Streptomyces coelicolor A3(2), Streptomyces rimosus and Neurospora crassa. (Microbiology. , 1996) Curator's comment: 76th, 41%, 1e-71 Streptomyces coelicolor_aroH Phospho-2-dehydro-3-deoxyheptonate aldolase(EC 2.5.1.54) S. coelicolor A3(2)とS. rimosusのtryptophan-sensitive 3-deoxy-D-arabino-heptulosonate-7-phosphate(DAHP) synthasesを精製し、活性測定。 N末の配列も決定している。配列の相同性からDAHPには2つのクラスがあると考えられている。 ACC Q6TZ03 PmId Curator's comment: 77th, 40%, 1e-71 Amycolatopsis methanolica_aroG DAHP-synthase DAHP-synthaseを2つ(aroG,aroF)もっている。それぞれを、発現させ、活性をみたり、何により阻害されるかを確認している。 aroG(DS1:a plant-type DAHP synthase[Q6TZ03]) aroF(DS2:E. coli-type DAHP synthase[Q6TZ04]) aroGはchorismate mutase(EC5.4.99.5, CM)とcomplexとして機能する。この複合体タンパクの複合体のCM活性はTyr and Pheによって、DS1活性は主にTrpによってfeedback抑制される。
- plmS2 (Phosl_00260, AY354515 73871-72672, -): cytochrome P450. C-18 hydroxylate; 3.3 modification reduction
  note: cytochrome P450
  PMID 12819191: Enhancement and selective production of phoslactomycin B, a protein phosphatase IIa inhibitor, through identification and engineering of the corresponding biosynthetic gene cluster. (J Biol Chem. , 2003) PMID 16291670: The plmS2-encoded cytochrome P450 monooxygenase mediates hydroxylation of phoslactomycin B in Streptomyces sp. strain HK803. (J Bacteriol. , 2005) PMID 16609856: Genetic manipulation of the biosynthetic process leading to phoslactomycins, potent protein phosphatase 2A inhibitors. (J Ind Microbiol Biotechnol. , 2006) Curator's comment: [PMID: 12819191](2003) Phoslactomycins生合成gene clusterのクローニング、配列解析報告。 plmS2のallelic replacementによるmutantはphoslactomycin(PLM)-Bのみを産生し、wildより6倍高い力価で産生される。 --- [PMID: 16291670](2005) [PMID: 16609856](2006) plmS2 deletion mutant NP2はPLM Bしか産生できない。 promoter下においたplmS2(pMSG1)で相補すると、Fを通してPLM A and PLM Cを産生できる。 S. coelicolor M511でPlmS2を発現、精製し、PLM B→PLM G(PLM BのC-18をhydroxylationしたもの)への変換をHPLCで測定。 PlmS2はPLM Bのために高く特異的であることも確認。
- plmS3 (Phosl_00270, AY354515 74785-73865, -): C-18 O-acyltransferase. 3.4 other modification; EC 2.3.1.-
  note: putative hydrolase
  PMID 12819191: Enhancement and selective production of phoslactomycin B, a protein phosphatase IIa inhibitor, through identification and engineering of the corresponding biosynthetic gene cluster. (J Biol Chem. , 2003) PMID 16609856: Genetic manipulation of the biosynthetic process leading to phoslactomycins, potent protein phosphatase 2A inhibitors. (J Ind Microbiol Biotechnol. , 2006) PMID 19304832: Application of a newly identified and characterized 18-o-acyltransferase in chemoenzymatic synthesis of selected natural and nonnatural bioactive derivatives of phoslactomycins. (Appl Environ Microbiol. , 2009) Curator's comment: [PMID: 12819191](2003) Phoslactomycins生合成gene clusterのクローニング、配列解析報告。 fig2: postpolyketide modificationに関連する酵素として図示されている。 --- [PMID: 16609856](2006) plmS2 and plmS3 deletion mutant NP8はphoslactomycin(PLM) Bのみ産生。 NP8 mutantをpromoter下のplmS2(pMSG1)で相補すると、C-18にOH基を持つPLM Gのみ産生。 よってPLMs合成において、最終ステップのacyl transferaseとして機能することが示唆される。 --- [PMID: 19304832](2009) 上記論文のグループが引き続いて行ったPlmS3の生化学的特徴づけ。 PlmS3をクローニング、E.coliで発現。HPLC測定、活性測定。 様々な飽和、不飽和、芳香族カルボン酸のCoAとN-acetylcysteamine thioestersと、PLM Gのエステル化を触媒する。
- plmS4 (Phosl_00280, AY354515 76196-74952, -): putative major facilitator superfamily transporter. 4.3 transport

PKS Type: TypeI modular
Starter Unit: cyclohexylcarbonyl-CoA
Chain Length: 8
Sugar Unit: none
Activity: Antifungal, Antitumor
Composition: A: C29H46NO10P, Phoslactomycin

References
Enhancement and selective production of phoslactomycin B, a protein phosphatase IIa inhibitor, through identification and engineering of the corresponding biosynthetic gene cluster. Palaniappan N, Kim BS, Sekiyama Y, Osada H, Reynolds KA. J Biol Chem. 278 (2003) 35552-7, PMID 12819191
The plmS2-encoded cytochrome P450 monooxygenase mediates hydroxylation of phoslactomycin B in Streptomyces sp. strain HK803. Ghatge MS, Reynolds KA. J Bacteriol. 187 (2005) 7970-6, PMID 16291670
Genetic manipulation of the biosynthetic process leading to phoslactomycins, potent protein phosphatase 2A inhibitors. Ghatge M, Palaniappan N, Das Choudhuri S, Reynolds K. J Ind Microbiol Biotechnol. 33 (2006) 589-99, PMID 16609856
Modular polyketide synthases and cis double bond formation: establishment of activated cis-3-cyclohexylpropenoic acid as the diketide intermediate in phoslactomycin biosynthesis. Alhamadsheh MM, Palaniappan N, Daschouduri S, Reynolds KA. J Am Chem Soc. 129 (2007) 1910-1, PMID 17256943
Application of a newly identified and characterized 18-o-acyltransferase in chemoenzymatic synthesis of selected natural and nonnatural bioactive derivatives of phoslactomycins. Ghatge MS, Palaniappan N, Alhamadsheh MM, DiBari J, Reynolds KA. Appl Environ Microbiol. 75 (2009) 3469-76, PMID 19304832
Structural and stereochemical analysis of a modular polyketide synthase ketoreductase domain required for the generation of a cis-alkene. Bonnett SA, Whicher JR, Papireddy K, Florova G, Smith JL, Reynolds KA. Chem Biol. 20 (2013) 772-83, PMID 23790488